Impact of Cancer Cachexia on Cardiac and Skeletal Muscle: Role of Exercise Training
Impact of Cancer Cachexia on Cardiac and Skeletal Muscle: Role of Exercise Training. Cláudia Bordignon, et al. Cancers (Basel). 2022 Jan;14(2):342. PMC8773522, F1

Signaling pathways involved in muscle wasting. Catabolic pathways of protein degradation: activation of inflammatory cytokines, particularly, TNF, IL-1, IL-6 leads to the activation of NF-κB and FOXO. The binding of IL-6 to its receptor induces STAT3 expression, which leads to the activation of the NF-κB pathway. The autophagy–lysosome system is activated by the transcription factor FOXO Activation of p38 and JAK/MAPK leads to apoptosis mediated by caspases. Myostatin can also activate protein degradation through FOXOs and may decrease protein synthesis, inhibiting AKT through SMAD. The levels of insulin-like growth factor-1 (IGF-1) are decreased during muscle wasting, suppressing the IGF-1 pathway and therefore inhibiting protein synthesis. The ubiquitin-proteasome system(UPS) is initiated by the transcription of the E3 ubiquitin ligases MuRF-1 and MAFbx/atrogin-1. ActRIIB, activin receptor type IIB; TNFα, tumor necrosis factor-α; IL, interleukin; JAK, Janus kinase; STAT, signal transducers and activators of transcription; FOXO, Forkhead box transcription factors; mTOR, mammalian target of rapamycin; NF-κB, nuclear factor-κB; MAPK, mitogen-activated protein kinase; MuRF-1, muscle RING-finger protein-1; IGF-1, Insulin-like growth factor-1; MAFbx, muscle atrophy F-box protein 1.

Automatic matches of the figure's words to Homo sapiens gene names (unchecked): TNF, SMAD2, SMAD3, IGF1, MTOR
Automatic matches of the figure's words to Mus musculus gene names (unchecked): Tnf, Smad2, Smad3, Igf1, Mtor
